# [3H]S-145
Type: synthetic organic

Targets:
- TP receptor [TBXA2R] (antagonist; pKd 8.9; human; PMID 1825698)
- TP receptor [Tbxa2r] (antagonist; pKd 8.5; mouse; PMID 1375456)